EC 3.2.2.7: adenosine nucleosidase

Other names: adenosinase
Class: Hydrolases (EC 3.-.-.-) > Glycosylases (EC 3.2.-.-) > Hydrolyzing N-glycosyl compounds (EC 3.2.2.-)
Reaction catalysed:
- adenosine + H2O = D-ribose + adenine
Rhea reactions: adenosine + H2O = D-ribose + adenine (RHEA:18669)
Comments:
- Also acts on adenosine N-oxide.
Cofactors recorded on its proteins: Ca(2+) (1)

Swiss-Prot proteins (3 in 2 organisms):
- Arabidopsis thaliana (Mouse-ear cress): NSH3 (Q8RY23), URH1 (Q9SJM7)
- Caenorhabditis elegans: Y43F8C.13 (Q9XWN7)
